Organism: Arabidopsis thaliana
Source: GreenCells
Tissue: lateral root primordium

Markers from single-cell data (lncRNA) (1):
- STRG.9305

Cell type: Unknown, lateral root primordium
